RHEA:39967: 2-aminobut-2-enoate = 2-iminobutanoate

Left side:
- 2-aminobut-2-enoate [2-aminobut-2-enoic acid zwitterion]: CHEBI:48306; formula C4H7NO2, charge 0; SMILES CC=C([NH3+])C(=O)[O-]
Right side:
- 2-iminobutanoate [2-iminobutanoic acid zwitterion]: CHEBI:76545; formula C4H7NO2, charge 0; SMILES CCC(=[NH2+])C(=O)[O-]
Reaction SMILES (left to right): [H]C(C)=C([NH3+])C(=O)[O-]>>CCC(=[NH2+])C(=O)[O-]
Status: approved, chemically balanced.
Cross-references: EcoCyc RXN-15121; MetaCyc RXN-15121; KEGG R11101
Comment: This reaction might be spontaneous. RHEA:39967 part of RHEA:14005 RHEA:39967 part of RHEA:14501 RHEA:39967 part of RHEA:16933 RHEA:39967 part of RHEA:22108 RHEA:39967 part of RHEA:23800 RHEA:39967 part of RHEA:24923
